# Transferred to 3.13.1.5
EC 4.4.1.27
Class: Lyases > Carbon-sulfur lyases > Carbon-sulfur lyases (only sub-subclass identified to date)

## Comment
- Transferred entry: carbon disulfide lyase. Now EC 3.13.1.5, carbon disulfide hydrolase

## History
- EC 4.4.1.27 created 2013, deleted 2017
